SynGO synapse annotation of SEPTIN4
Organism: Homo sapiens
Type: Gene Ontology causal activity model
Rationale: "In control human brains without PD, Sept4 was abundant in presynaptic terminals of DA neurons projecting from SNpc to the striatum (putamen). Sept4 was colocalized in the varicosities with the dopamine transporter (DAT in Figures 1E-1G) and α-synuclein (αS in Figures 1H-1J). These data suggest physiological association of Sept4 with these presynaptic molecules in DA nerve terminals." "As seen in the human brain, Sept4, α-synuclein, and DAT were abundant and colocalized in the axon terminals, especially at the varicosities (Figures 2F-2K)." "To determine the molecular mechanism underlying the hypo-dopaminergic phenotype of Sept4-/- mice, we immunoprecipitated striatal homogenates of Sept4+/+ mice with anti-Sept4 antibodies, then immunoblotted for possible Sept4-interacting molecules. Consistent with our previous report (Ihara et al., 2003) and the colocalization data (Figures 1G and 1J and Figures 2H and 2K), Sept4 was coimmunoprecipitated with DAT and α-synuclein (Figures 6A and 6B). Since Sept5, the closest paralog of Sept4, has been implicated in syntaxin (Stx)-mediated exocytosis (Beites et al., 1999), we tested the interaction between these septins and Stx-1A. Sept5 and Stx-1A were coimmunoprecipitated from the cerebellar cortex, but not from the striatum (data not shown). In contrast, Sept4 and Stx-1A were reciprocally coimmunoprecipitated from the striatum (Figures 6A and 6C).". Experimental description: M&M: "Double-labeling immunofluorescence studies were performed by incubating human and mouse tissue sections with anti-Sept4, -DAT, or -α-synuclein antibodies." antibody: "Information on the generation of Sept4 antibodies, including H5N and H5C2, has been published (Kinoshita et al., 1998, 2000; Ihara et al., 2003, 2005)." "We raised guinea pig antibodies (H5M) against residues 56-307 of mouse Sept454kDa, and rabbit antibodies against recombinant polypeptide of the mouse dopamine type 2 receptor (Hagiwara et al., unpublished)" "The authenticity and specificity of these antibodies were confirmed by immunoblot on recombinant proteins, by immunohistochemistry with antigen-adsorption, and with Sept4-/- tissue samples."
Gene products: SEPTIN4

Annotated activities:
1. activity of SEPTIN4 [PMID 17296554]
   occurs in: presynapse (part of dopaminergic synapse (part of midbrain)) [PMID 17296554]